Regulon: LexA regulon
Species: Alcanivorax borkumensis SK2
Database: RegPrecise 3
Biological process: SOS response
Effector: DNA damage
Regulator family: LexA
Regulator locus tag: ABO_1009
Regulog: LexA - Oceanospirillales/Alteromonadales
Regulator type: Transcription factor
Regulation mode: repressor
Size: 9 genes in 6 operons
Method: comparative genomics reconstruction; positions are relative to the first gene's start codon

Regulated operons:
Operon recA-recX
  Site: TACTGTCCATAACGCCAGTG at -109 (score 4.3)
  recA (ABO_1801): Recombinase A
  recX (ABO_1800): Regulatory protein RecX
Operon Sde_0008-recN
  Site: CACTGACCATAAGAACAGTC at -40 (score 4.3)
  Sde_0008 (ABO_0311): Conserved hypothetical protein
  recN (ABO_0310): DNA repair protein RecN
Operon lexA
  Site: CACTGTTCTTATTGTCAGTA at -181 (score 4.2)
  lexA (ABO_1009): SOS-response repressor and protease LexA (EC 3.4.21.88)
Operon umuD-umuC
  Site: TACTGTACATATAGGCAGTA at 20 (score 5.4)
  umuD (ABO_1583): DNA polymerase V, subunit UmuD
  umuC (ABO_1582): DNA polymerase V, subunit UmuC
Operon PF04055
  Site: TACTGTACAAAAAGACAGTA at -29 (score 5.8)
  PF04055 (ABO_1594): DNA repair photolyase
Operon uvrA
  Site: CCCTGTTCATTTTGACAGTA at -43 (score 4.7)
  uvrA (ABO_0427): Excinuclease ABC subunit A
